A human signalling or metabolic network element (an asterisk marks a variant)

[Definition]
PI+UDP-GlcNAc -- PIGY*

[Steps]
1. The mutant PIGY* fails to act on PI+UDP-GlcNAc (1-Phosphatidyl-D-myo-inositol+UDP-N-acetyl-D-glucosamine).

[Variants]
  84992v1  PIGY deficiency

[Metabolites]
  1-Phosphatidyl-D-myo-inositol (C01194)
  UDP-N-acetyl-D-glucosamine (G10610)

[Genes]
  PIGY; phosphatidylinositol glycan anchor biosynthesis class Y (GeneID 84992)

The network described above: PIGY deficiency in GPI-anchor biosynthesis
KEGG network element N00758, Homo sapiens
Type: Variant

[Network maps]
  GPI-anchor biosynthesis (nt06018)

[Pathways]
  Glycosylphosphatidylinositol (GPI)-anchor biosynthesis (hsa00563)

[Diseases]
  Inherited glycosylphosphatidylinositol deficiencies (H01489)
  Hyperphosphatasia with mental retardation syndrome (H01488)

[References]
  Ilkovski B et al. Mutations in PIGY: expanding the phenotype of inherited glycosylphosphatidylinositol deficiencies. Hum Mol Genet 24:6146-59 (2015) doi:10.1093/hmg/ddv331
